# phlorizin synthase
KEGG ortholog K22845
Symbol: PGT1
EC: 2.4.1.357

Reactions catalysed
* UDP-glucose + Phloretin <=> UDP + Phlorizin (R12088)

Pathways
* Flavonoid biosynthesis (map00941)
* Biosynthesis of secondary metabolites (map01110)

Functional classification
* KEGG Orthology (KO) > Brite Hierarchies > Protein families: metabolism > Glycosyltransferases
* Enzymes > 2. Transferases > 2.4  Glycosyltransferases > 2.4.1  Hexosyltransferases > 2.4.1.357  phlorizin synthase
* Glycosyltransferases > Others > Other glycosyltransferases

Cross-references
* CAZy: GT1

References
* Jugde H et al. Isolation and characterization of a novel glycosyltransferase that converts phloretin to phlorizin, a potent antioxidant in apple. FEBS J 275:3804-14 (2008) PMID:18573104
